Data on one enzyme class from the literature (BRENDA) (part 4 of 6)

kcat/KM (continued):
- 1130 mM-1 s-1 for 4-methylumbelliferyl beta-D-galactopyranoside (pH 6.5, 80°C, mutant enzyme M439C); Saccharolobus solfataricus [Corbett 2001]
- 1151 mM-1 s-1 for 4-nitrophenyl beta-D-fucopyranoside (pH and temperature not specified in the publication, native enzyme); Saccharolobus solfataricus [Moracci 1995]
- 11910 mM-1 s-1 for 4-nitrophenyl-beta-D-glucopyranoside (pH 6.0, 60°C, 1 bar); Saccharolobus solfataricus [Hamon 1996]
- 12.7 mM-1 s-1 for 4-methylumbelliferyl beta-D-galactoside (pH 6.5, 45°C, wild-type enzyme); Saccharolobus solfataricus [Hancock 2005]
- 12.7 mM-1 s-1 for 4-nitrophenyl beta-D-galactoside (pH 6.5 (50 mM phosphate), 45°C, wild-type enzyme); Saccharolobus solfataricus [Hancock 2005]
- 136 mM-1 s-1 for 4-methylumbelliferyl beta-D-xylopyranoside (pH 6.5, 80°C, mutant enzyme M439C); Saccharolobus solfataricus [Corbett 2001]
- 1400 mM-1 s-1 for 4-nitrophenyl beta-D-galactoside (pH 5.4, 75°C); Saccharolobus solfataricus [Pouwels 2000]
- 1490 mM-1 s-1 for 4-methylumbelliferyl beta-D-galactopyranoside (pH 6.5, 80°C, wild-type enzyme); Saccharolobus solfataricus [Corbett 2001]
- 1490 mM-1 s-1 for 4-methylumbelliferyl beta-D-galactoside (pH 6.5 (50 mM phosphate), 80°C, wild-type enzyme); Saccharolobus solfataricus [Hancock 2005]
- 15 mM-1 s-1 for 4-methylumbelliferyl beta-D-glucopyranoside (pH 6.5, 80°C, mutant enzyme E432C); Saccharolobus solfataricus [Corbett 2001]
- 15 mM-1 s-1 for 4-methylumbelliferyl beta-D-glucoside (pH 6.5 (50 mM phosphate), 80°C, mutant enzyme E432C); Saccharolobus solfataricus [Hancock 2005]
- 1633 mM-1 s-1 for 4-nitrophenyl beta-D-glucopyranoside (pH and temperature not specified in the publication, native enzyme); Saccharolobus solfataricus [Moracci 1995]
- 1764 mM-1 s-1 for 4-nitrophenyl-beta-D-glucopyranoside (pH 6.0, 60°C, 1500 bar); Saccharolobus solfataricus [Hamon 1996]
- 178 mM-1 s-1 for ginsenoside Rd (wild type enzyme, at pH 5.5 and 95°C); Saccharolobus solfataricus [Shin 2017]
- 18.5 mM-1 s-1 for 2-nitrophenyl beta-D-glucopyranoside (mutant E387G, pH 6.0, 65°C); Saccharolobus solfataricus [Perugino 2003]
- 18.95 mM-1 s-1 for 4-nitrophenyl beta-D-glucoside (at pH 6.0 and 80°C); Saccharolobus solfataricus [Nguyen 2016]
- 2.2 mM-1 s-1 for 4-methylumbelliferyl beta-D-xylopyranoside (pH 6.5, 80°C, mutant enzyme E432C); Saccharolobus solfataricus [Corbett 2001]
- 2.2 mM-1 s-1 for 4-methylumbelliferyl beta-D-xyloside (pH 6.5 (50 mM phosphate), 80°C, mutant enzyme E432C); Saccharolobus solfataricus [Hancock 2005]
- 2.5 mM-1 s-1 for 4-methylumbelliferyl beta-D-fucoside (pH 6.5 (50 mM phosphate), 80°C, mutant enzyme W433C); Saccharolobus solfataricus [Hancock 2005]
- 2.5 mM-1 s-1 for 4-methylumbelliferyl beta-D-xylopyranoside (pH 6.5, 80°C, mutant enzyme W433C); Saccharolobus solfataricus [Corbett 2001]
- 2.9 mM-1 s-1 for 4-methylumbelliferyl beta-D-glucoside (pH 6.5, 80°C, wild-type enzyme); Saccharolobus solfataricus [Hancock 2005]
- 20 mM-1 s-1 for 4-methylumbelliferyl beta-D-glucopyranoside (pH 6.5, 80°C, mutant enzyme W433C); Saccharolobus solfataricus [Corbett 2001]
- 20 mM-1 s-1 for 4-methylumbelliferyl beta-D-xyloside (pH 6.5 (50 mM phosphate), 80°C, mutant enzyme W433C); Saccharolobus solfataricus [Hancock 2005]
- 20.4 mM-1 s-1 for cellobiose (pH 7.0, 75°C); Saccharolobus solfataricus [D'Auria 1996b]
- 2137 mM-1 s-1 for 2-nitrophenyl beta-D-galactopyranoside (pH 6.5, 60°C); Saccharolobus solfataricus [Huneke 1999]
- 23.8 mM-1 s-1 for 2-nitrophenyl beta-D-glucopyranoside (mutant E387G, pH 5.0, 65°C); Saccharolobus solfataricus [Perugino 2003]
- 25 mM-1 s-1 for cellobiose (pH and temperature not specified in the publication, recombinant enzyme); Saccharolobus solfataricus [Moracci 1995]
- 26.25 mM-1 s-1 for 4-nitrophenyl beta-D-glucopyranoside (pH 6.5, 37°C); Saccharolobus solfataricus [Gloster 2004]
- 2700 mM-1 s-1 for 2-nitrophenyl beta-D-galactoside (pH 5.4, 75°C); Saccharolobus solfataricus [Pouwels 2000]
- 2860 mM-1 s-1 for 4-nitrophenyl beta-D-galactopyranoside (pH 6.5, 60°C); Saccharolobus solfataricus [Huneke 1999]
- 29 mM-1 s-1 for cellobiose (pH and temperature not specified in the publication, native enzyme); Saccharolobus solfataricus [Moracci 1995]
- 29.8 mM-1 s-1 for 4-methylumbelliferyl beta-D-glucoside (pH 6.5, 45°C, wild-type enzyme); Saccharolobus solfataricus [Hancock 2005]
- 29.8 mM-1 s-1 for 4-nitrophenyl beta-D-glucoside (pH 6.5 (50 mM phosphate), 45°C, wild-type enzyme); Saccharolobus solfataricus [Hancock 2005]
- 2900 mM-1 s-1 for 4-methylumbelliferyl beta-D-glucopyranoside (pH 6.5, 80°C, mutant enzyme M439C); Saccharolobus solfataricus [Corbett 2001]
- 2900 mM-1 s-1 for 4-methylumbelliferyl beta-D-glucopyranoside (pH 6.5, 80°C, wild-type enzyme); Saccharolobus solfataricus [Corbett 2001]
- 2900 mM-1 s-1 for 4-methylumbelliferyl beta-D-glucoside (pH 6.5 (50 mM phosphate), 80°C, wild-type enzyme); Saccharolobus solfataricus [Hancock 2005]
- 3.19 mM-1 s-1 for lactose (pH 5.0, 70°C); Saccharolobus solfataricus [Kaper 2002]
- 3.2 mM-1 s-1 for 4-methylumbelliferyl beta-D-mannopyranoside (pH 6.5, 80°C, mutant enzyme E432C); Saccharolobus solfataricus [Corbett 2001]
- 3.2 mM-1 s-1 for 4-methylumbelliferyl beta-D-mannoside (pH 6.5 (50 mM phosphate), 80°C, mutant enzyme E432C); Saccharolobus solfataricus [Hancock 2005]
- 30 mM-1 s-1 for 4-methylumbelliferyl beta-D-xylopyranoside (pH 6.5, 80°C, wild-type enzyme); Saccharolobus solfataricus [Corbett 2001]
- 30 mM-1 s-1 for 4-methylumbelliferyl beta-D-xyloside (pH 6.5 (50 mM phosphate), 80°C, wild-type enzyme); Saccharolobus solfataricus [Hancock 2005]
- 3356 mM-1 s-1 for 4-nitrophenyl-beta-D-glucopyranoside (pH 6.0, 60°C, 1000 bar); Saccharolobus solfataricus [Hamon 1996]
- 337 mM-1 s-1 for 2-nitrophenyl beta-D-galactopyranoside (pH 7.0, 75°C, soluble enzyme, enzyme immobilized on chitosan activated with glutaraldehyde); Saccharolobus solfataricus [D'Auria 1996b]
- 37.3 mM-1 s-1 for cellobiose (pH 7.0, 75°C, enzyme immobilized on chitosan activated with glutaraldehyde); Saccharolobus solfataricus [D'Auria 1996b]
- 370 mM-1 s-1 for 4-nitrophenyl beta-D-galactopyranoside (pH and temperature not specified in the publication, recombinant enzyme); Saccharolobus solfataricus [Moracci 1995]
- 375 mM-1 s-1 for 4-nitrophenyl beta-D-glucopyranoside (pH 5.0, 70°C); Saccharolobus solfataricus [Kaper 2002]
- 3967 mM-1 s-1 for ginsenoside Rb1 (wild type enzyme, at pH 5.5 and 95°C); Saccharolobus solfataricus [Shin 2017]
- 4000 mM-1 s-1 for 4-methylumbelliferyl beta-D-fucopyranoside (pH 6.5, 80°C, mutant enzyme M439C); Saccharolobus solfataricus [Corbett 2001]
- 407 mM-1 s-1 for laminaribiose (pH and temperature not specified in the publication, native enzyme); Saccharolobus solfataricus [Moracci 1995]
- 410 mM-1 s-1 for laminaribiose (pH and temperature not specified in the publication, recombinant enzyme); Saccharolobus solfataricus [Moracci 1995]
- 42.6 mM-1 s-1 for 4-methylumbelliferyl beta-D-fucoside (pH 6.5, 45°C, wild-type enzyme); Saccharolobus solfataricus [Hancock 2005]
- 42.6 mM-1 s-1 for 4-nitrophenyl beta-D-fucoside (pH 6.5 (50 mM phosphate), 45°C, wild-type enzyme); Saccharolobus solfataricus [Hancock 2005]
- 439 mM-1 s-1 for 2-nitrophenyl beta-D-galactopyranoside (pH 7.0, 75°C, soluble enzyme); Saccharolobus solfataricus [D'Auria 1996b]
- 45 mM-1 s-1 for 2-nitrophenyl beta-D-glucopyranoside (mutant E387G, pH 6.5, 65°C, presence of 2 M formate); Saccharolobus solfataricus [Perugino 2003]
- 4700 mM-1 s-1 for 4-nitrophenyl beta-D-glucopyranoside (pH 6.5, 60°C); Saccharolobus solfataricus [Huneke 1999]
- 4863 mM-1 s-1 for 4-nitrophenyl beta-D-fucopyranoside (pH 6.5, 60°C); Saccharolobus solfataricus [Huneke 1999]
- 5.1 mM-1 s-1 for 4-methylumbelliferyl beta-D-glucuronide (pH 6.5 (50 mM phosphate), 80°C, mutant enzyme W433C); Saccharolobus solfataricus [Hancock 2005]
- 5.1 mM-1 s-1 for 4-methylumbelliferyl beta-D-mannopyranoside (pH 6.5, 80°C, mutant enzyme W433C); Saccharolobus solfataricus [Corbett 2001]
- 50 mM-1 s-1 for 4-methylumbelliferyl beta-D-mannopyranoside (pH 6.5, 80°C, wild-type enzyme); Saccharolobus solfataricus [Corbett 2001]
- 50 mM-1 s-1 for 4-methylumbelliferyl beta-D-mannoside (pH 6.5, 80°C, wild-type enzyme); Saccharolobus solfataricus [Hancock 2005]
- 53 mM-1 s-1 for 4-methylumbelliferyl beta-D-fucopyranoside (pH 6.5, 80°C, mutant enzyme E432C); Saccharolobus solfataricus [Corbett 2001]
- 53 mM-1 s-1 for 4-methylumbelliferyl beta-D-fucoside (pH 6.5 (50 mM phosphate), 80°C, mutant enzyme E432C); Saccharolobus solfataricus [Hancock 2005]
- 53 mM-1 s-1 for 4-methylumbelliferyl beta-D-mannopyranoside (pH 6.5, 80°C, mutant enzyme M439C); Saccharolobus solfataricus [Corbett 2001]
- 530.4 mM-1 s-1 for 4-nitrophenyl beta-D-galactopyranoside (pH 7.5, 75°C); Saccharolobus solfataricus [Bismuto 2004]
- 533 mM-1 s-1 for 2-nitrophenyl beta-D-glucopyranoside (wild-type, pH 6.5, 65°C); Saccharolobus solfataricus [Perugino 2003]
- 55 mM-1 s-1 for 2-nitrophenyl beta-D-glucopyranoside (mutant E387G, pH 3.0, 65°C); Saccharolobus solfataricus [Perugino 2003]
- 576 mM-1 s-1 for 4-nitrophenyl beta-D-galactopyranoside (pH and temperature not specified in the publication, native enzyme); Saccharolobus solfataricus [Moracci 1995]
- 5811 mM-1 s-1 for 4-nitrophenyl-beta-D-glucopyranoside (pH 6.0, 60°C, 750 bar); Saccharolobus solfataricus [Hamon 1996]
- 6.3 mM-1 s-1 for 4-methylumbelliferyl beta-D-galactopyranoside (pH 6.5, 80°C, mutant enzyme W433C); Saccharolobus solfataricus [Corbett 2001]
- 6.3 mM-1 s-1 for 4-methylumbelliferyl beta-D-glucoside (pH 6.5 (50 mM phosphate), 80°C, mutant enzyme W433C); Saccharolobus solfataricus [Hancock 2005]
- 65.9 mM-1 s-1 for 2-nitrophenyl beta-D-glucopyranoside (mutant E387G, pH 4.0, 65°C); Saccharolobus solfataricus [Perugino 2003]
- 660 mM-1 s-1 for ginsenoside Rd (mutant enzyme W361F, at pH 5.5 and 95°C); Saccharolobus solfataricus [Shin 2017]
- 697 mM-1 s-1 for ginsenoside Rb1 (mutant enzyme W361F, at pH 5.5 and 95°C); Saccharolobus solfataricus [Shin 2017]
- 7.3 mM-1 s-1 for 4-methylumbelliferyl beta-D-fucoside (pH 6.5, 80°C, wild-type enzyme); Saccharolobus solfataricus [Hancock 2005]
- 712 mM-1 s-1 for 2-nitrophenyl beta-D-galactopyranoside (pH and temperature not specified in the publication, native enzyme); Saccharolobus solfataricus [Moracci 1995]
- 7300 mM-1 s-1 for 4-methylumbelliferyl beta-D-fucopyranoside (pH 6.5, 80°C, wild-type enzyme); Saccharolobus solfataricus [Corbett 2001]
- 7300 mM-1 s-1 for 4-methylumbelliferyl beta-D-fucoside (pH 6.5 (50 mM phosphate), 80°C, wild-type enzyme); Saccharolobus solfataricus [Hancock 2005]
- 76 mM-1 s-1 for 4-methylumbelliferyl beta-D-fucopyranoside (pH 6.5, 80°C, mutant enzyme W433C); Saccharolobus solfataricus [Corbett 2001]
- 76 mM-1 s-1 for 4-methylumbelliferyl beta-D-mannoside (pH 6.5 (50 mM phosphate), 80°C, mutant enzyme W433C); Saccharolobus solfataricus [Hancock 2005]
- 844 mM-1 s-1 for 2-nitrophenyl beta-D-galactopyranoside (pH and temperature not specified in the publication, recombinant enzyme); Saccharolobus solfataricus [Moracci 1995]
- 850 mM-1 s-1 for 2-nitrophenyl beta-D-glucopyranoside (wild-type, pH 6.5, 65°C, presence of 2 M formate); Saccharolobus solfataricus [Perugino 2003]
- 941 mM-1 s-1 for 4-nitrophenyl beta-D-fucopyranoside (pH and temperature not specified in the publication, recombinant enzyme); Saccharolobus solfataricus [Moracci 1995]

Specific activity:
- 0.0019 µmol/min/mg (wild type enzyme, with ginsenoside C-Mc1 as substrate, at pH 5.5 and 95°C); Saccharolobus solfataricus [Shin 2017]
- 0.0072 µmol/min/mg (mutant enzyme W361F, with ginsenoside C-Mc as substrate, at pH 5.5 and 95°C); Saccharolobus solfataricus [Shin 2017]
- 0.012 µmol/min/mg (mutant enzyme W361F, with ginsenoside C-Mc1 as substrate, at pH 5.5 and 95°C); Saccharolobus solfataricus [Shin 2017]
- 0.0126 µmol/min/mg (wild type enzyme, with ginsenoside C-Mc1 as substrate, at pH 5.5 and 95°C); Saccharolobus solfataricus [Choi 2018]
- 0.0154 µmol/min/mg (wild type enzyme, with ginsenoside C-Mc as substrate, at pH 5.5 and 95°C); Saccharolobus solfataricus [Shin 2017]
- 0.0201 µmol/min/mg (wild type enzyme, with ginsenoside Rc as substrate, at pH 5.5 and 95°C); Saccharolobus solfataricus [Shin 2017]
- 0.0233 µmol/min/mg (mutant enzyme W361F, with ginsenoside Rc as substrate, at pH 5.5 and 95°C); Saccharolobus solfataricus [Shin 2017]
- 0.0355 µmol/min/mg (mutant enzyme W361F, with naringin as substrate, at pH 5.5 and 95°C); Saccharolobus solfataricus [Shin 2017]
- 0.0391 µmol/min/mg (wild type enzyme, with hesperidin as substrate, at pH 5.5 and 95°C); Saccharolobus solfataricus [Shin 2017]
- 0.0567 µmol/min/mg (mutant enzyme L213A, with ginsenoside C-Mc1 as substrate, at pH 5.5 and 95°C); Saccharolobus solfataricus [Choi 2018]
- 0.0661 µmol/min/mg (wild type enzyme, with ginsenoside C-Mc as substrate, at pH 5.5 and 95°C); Saccharolobus solfataricus [Choi 2018]
- 0.0802 µmol/min/mg (mutant enzyme L213A, with ginsenoside Rd as substrate, at pH 5.5 and 95°C); Saccharolobus solfataricus [Choi 2018]
- 0.146 µmol/min/mg (mutant enzyme L213A, with ginsenoside C-Mc as substrate, at pH 5.5 and 95°C); Saccharolobus solfataricus [Choi 2018]
- 0.211 µmol/min/mg (wild type enzyme, with ginsenoside Rd as substrate, at pH 5.5 and 95°C); Saccharolobus solfataricus [Choi 2018]
- 0.233 µmol/min/mg (wild type enzyme, with naringin as substrate, at pH 5.5 and 95°C); Saccharolobus solfataricus [Shin 2017]
- 0.288 µmol/min/mg (mutant enzyme W361F, with hesperidin as substrate, at pH 5.5 and 95°C); Saccharolobus solfataricus [Shin 2017]
- 0.338 µmol/min/mg (wild type enzyme, with ginsenoside Rd as substrate, at pH 5.5 and 95°C); Saccharolobus solfataricus [Shin 2017]
- 0.52 µmol/min/mg (wild type enzyme, with ginsenoside Rb2 as substrate, at pH 5.5 and 95°C); Saccharolobus solfataricus [Choi 2018]
- 0.54 µmol/min/mg (mutant enzyme L213A, with ginsenoside Rb2 as substrate, at pH 5.5 and 95°C); Saccharolobus solfataricus [Choi 2018]
- 0.58 µmol/min/mg (pH 6.5, 75°C, enzyme immobilized on XAD-4); Saccharolobus solfataricus [Hansson 2002a]
- 0.59 µmol/min/mg (pH 6.5, 75°C, enzyme immobilized on XAD-16); Saccharolobus solfataricus [Hansson 2002a]
- 1.18 µmol/min/mg (mutant enzyme L213A, with ginsenoside C-Y as substrate, at pH 5.5 and 95°C); Saccharolobus solfataricus [Choi 2018]
- 1.2 µmol/min/mg (mutant E387G, substrate cellobiose, pH 3.0, 65°C); Saccharolobus solfataricus [Perugino 2003]
- 1.347 µmol/min/mg (mutant enzyme W361F, with ginsenoside C-Y as substrate, at pH 5.5 and 95°C); Saccharolobus solfataricus [Shin 2017]
- 1.415 µmol/min/mg (mutant enzyme W361F, with ginsenoside Rd as substrate, at pH 5.5 and 95°C); Saccharolobus solfataricus [Shin 2017]
- 1.643 µmol/min/mg (wild type enzyme, with ginsenoside Rb2 as substrate, at pH 5.5 and 95°C); Saccharolobus solfataricus [Shin 2017]
- 1.71 µmol/min/mg (pH 6.5, 75°C, lyophilized enzyme); Saccharolobus solfataricus [Hansson 2002a]
- 1.74 µmol/min/mg (wild type enzyme, with ginsenoside C-Y as substrate, at pH 5.5 and 95°C); Saccharolobus solfataricus [Choi 2018]
- 127 µmol/min/mg (mutant E387G, substrate 2,4-dinitrophenyl beta-D-glucopyranoside, pH 3.0, 65°C); Saccharolobus solfataricus [Perugino 2003]
- 13.13 µmol/min/mg (wild type enzyme, with ginsenoside F2 as substrate, at pH 5.5 and 95°C); Saccharolobus solfataricus [Shin 2017]
- 13.227 µmol/min/mg (mutant enzyme W361F, with ginsenoside F2 as substrate, at pH 5.5 and 95°C); Saccharolobus solfataricus [Shin 2017]
- 13.65 µmol/min/mg (mutant enzyme L213A, with ginsenoside Rb1 as substrate, at pH 5.5 and 95°C); Saccharolobus solfataricus [Choi 2018]
- 15 µmol/min/mg (mutant E387G, substrate 4-nitrophenyl beta-D-glucopyranoside, pH 3.0, 65°C); Saccharolobus solfataricus [Perugino 2003]
- 150 µmol/min/mg (wild-type, substrate 4-nitrophenyl beta-D-glucopyranoside, pH 3.0, 65°C); Saccharolobus solfataricus [Perugino 2003]
- 166 µmol/min/mg; Saccharolobus solfataricus [D'Auria 1996a]
- 166 µmol/min/mg (pH 6.5, 75°C); Saccharolobus solfataricus [D'Auria 1996a]
- 19.1 µmol/min/mg (wild-type, substrate 2-nitrophenyl beta-D-xylopyranoside, pH 3.0, 65°C); Saccharolobus solfataricus [Perugino 2003]
- 196 µmol/min/mg (wild-type, substrate 2,4-dinitrophenyl beta-D-glucopyranoside, pH 3.0, 65°C); Saccharolobus solfataricus [Perugino 2003]
- 2.031 µmol/min/mg (mutant enzyme W361F, with ginsenoside C-O as substrate, at pH 5.5 and 95°C); Saccharolobus solfataricus [Shin 2017]
- 2.22 µmol/min/mg (pH 6.5, 75°C, addition of 1% (w/v) SDS); Saccharolobus solfataricus [Hansson 2002a]
- 2.5 µmol/min/mg (mutant E387G, substrate 2-nitrophenyl beta-D-xylopyranoside, pH 3.0, 65°C); Saccharolobus solfataricus [Perugino 2003]
- 2.7 µmol/min/mg (mutant E387G, substrate 2-nitrophenyl beta-D-galactopyranoside, pH 3.0, 65°C); Saccharolobus solfataricus [Perugino 2003]
- 219 µmol/min/mg (wild-type, substrate 2-nitrophenyl beta-D-galactopyranoside, pH 3.0, 65°C); Saccharolobus solfataricus [Perugino 2003]
- 24.1 µmol/min/mg (wild type enzyme, 1ith ginsenoside F2 as substrate, at pH 5.5 and 95°C); Saccharolobus solfataricus [Choi 2018]
- 253 µmol/min/mg (wild-type, substrate 2-nitrophenyl beta-D-glucopyranoside, pH 3.0, 65°C); Saccharolobus solfataricus [Perugino 2003]
- 3.213 µmol/min/mg (mutant enzyme W361F, with ginsenoside Rb1 as substrate, at pH 5.5 and 95°C); Saccharolobus solfataricus [Shin 2017]
- 3.53 µmol/min/mg (pH 6.5, 75°C, enzyme immobilized on Celite); Saccharolobus solfataricus [Hansson 2002a]
- 33.4 µmol/min/mg (mutant enzyme L213A, 1ith ginsenoside F2 as substrate, at pH 5.5 and 95°C); Saccharolobus solfataricus [Choi 2018]
- 4.05 µmol/min/mg (mutant enzyme L213A, with ginsenoside C-O as substrate, at pH 5.5 and 95°C); Saccharolobus solfataricus [Choi 2018]
- 4.24 µmol/min/mg (wild type enzyme, with ginsenoside C-O as substrate, at pH 5.5 and 95°C); Saccharolobus solfataricus [Choi 2018]
- 4.388 µmol/min/mg (wild type enzyme, with ginsenoside C-Y as substrate, at pH 5.5 and 95°C); Saccharolobus solfataricus [Shin 2017]
- 5.082 µmol/min/mg (wild type enzyme, with ginsenoside Rb1 as substrate, at pH 5.5 and 95°C); Saccharolobus solfataricus [Shin 2017]
- 6.354 µmol/min/mg (wild type enzyme, with ginsenoside C-O as substrate, at pH 5.5 and 95°C); Saccharolobus solfataricus [Shin 2017]
- 61.9 µmol/min/mg (wild-type, substrate cellobiose, pH 3.0, 65°C); Saccharolobus solfataricus [Perugino 2003]
- 63.3 µmol/min/mg (mutant E387G, substrate 2-nitrophenyl beta-D-glucopyranoside, pH 3.0, 65°C); Saccharolobus solfataricus [Perugino 2003]
- 8.56 µmol/min/mg (wild type enzyme, with ginsenoside Rb1 as substrate, at pH 5.5 and 95°C); Saccharolobus solfataricus [Choi 2018]
- 9.077 µmol/min/mg (mutant enzyme W361F, with ginsenoside Rb2 as substrate, at pH 5.5 and 95°C); Saccharolobus solfataricus [Shin 2017]

Expression:
- down-regulated (levels of lacS mRNA are reduced 20fold as a consequence of yeast extract medium supplementation to sucrose minimal medium. A passive mechanism involving cell dilution is used to repress lacS expression); Saccharolobus solfataricus [Haseltine 1999b]
- up-regulated (induction when cells which were maintained in sucrose minimal medium with yeast extract are down shifted to sucrose minimal medium without yeast extract addtion. An increase is evident after 2 h of incubation and reaches maximum levels 6 h after the shift. An active mechanism is employed for induction of lacS expression. Levels of lacS mRNA are reduced 20fold as a consequence of yeast extract medium supplementation to sucrose minimal medium. A passive mechanism involving cell dilution is used to repress lacS expression); Saccharolobus solfataricus [Haseltine 1999b]

Source tissue:
- root; Saccharolobus solfataricus [Noh 2009]

Variants:
- generation of functional glycoside hydrolase hybrids by shuffling of the genes coding for Pyrococcus furiosus CelB and Sulfolobus solfataricus LacS. Generating of thermostable hybrid beta-glycosidases and isolating high-performance variants; Saccharolobus solfataricus [Kaper 2002]
- isolation of mutants with reduced expression of lacS. The mechanism of control occurs at the level of transcription. The mutations result in undetectable levels of lacS mRNA. The mechanism of reduction in lacS mRNA levels is unknown. It may result from events that act at the level of mRNA synthesis or mRNA degradation. Glycosyl hydrolase production in Sulfolobuis solfataricus requires a trans-acting factor for wild-type levels of expression. The trans-acting factor must recognize elements inherent to all target genes; Saccharolobus solfataricus [Haseltine 1999a]
- D406G (inactive mutant); Saccharolobus solfataricus [Cobucci-Ponzano 2010]
- D458G (inactive mutant); Saccharolobus solfataricus [Cobucci-Ponzano 2010]
- D462G (inactive mutant. Addition of 1 mM NaN3 rescues enzymatic activity using 2-nitrophenyl-beta-D-glucopyranoside as substrate. Activity is 7fold lower compared to wild-type); Saccharolobus solfataricus [Cobucci-Ponzano 2010]
- delHis489 (mutation produces faster enzyme inactivation, kcat/KM for 2-nitrophenyl beta-D-galactopyranoside is 45% of the wild-type value); Saccharolobus solfataricus [Cobucci-Ponzano 2002]
- delVal484-His489 (clone DELTA6 lacks the last six amino acids (-Val-Lys-Pro-Leu-Arg-His-COOH) and has no additional mutations. Mutation produces faster enzyme inactivation, kcat/KM for 2-nitrophenyl beta-D-galactopyranoside is 37% of the wild-type value); Saccharolobus solfataricus [Cobucci-Ponzano 2002]
- E206Q (mutant shows 10- and 60-fold reduced activities on aryl-galacto and aryl-glucosides, respectively, when compared with the wild type. Significant decrease in Km-value with 4-nitrophenyl beta-D-glucoside or 2-nitrophenyl beta-D-glucoside. The residual activity of the mutant loses the typical pH dependence shown by the wild type. These data suggest that Glu206 acts as the general acid/base catalyst in the hydrolysis reaction); Saccharolobus solfataricus [Moracci 1996]
- E206Q (mutant shows 10- and 60-fold reduced activities on aryl-galacto and aryl-glucosides, respectively, when compared with the wild type. Significant decrease in Km-value with 4-nitrophenyl beta-D-glucoside or 2-nitrophenyl betaD-glucoside. The residual activity of the mutant loses the typical pH dependence shown by the wild type. These data suggest that Glu206 acts as the general acid/base catalyst in the hydrolysis reaction); Saccharolobus solfataricus [Moracci 1996]
- E335G (inactive mutant); Saccharolobus solfataricus [Cobucci-Ponzano 2010]
- E386G (mutation in nucleophile residue E387, mutation completely abolishes activity under statndard conditions. The addition of 2 M sodium formate as an external nucleophile leads to the recovery of 8.40% activity with accumulation of oligosaccharides. At pH 3.0 and low concentrations of sodium formate buffer, the hyperthermophilic glycosynthase shows kcat values similar to those of the wild-type and 17fold higher than those observed at the usual reactivation conditions in 2 M sodium formate at pH 6.5); Saccharolobus solfataricus [Perugino 2003]
- E387Q (mutant shows no detectable activity); Saccharolobus solfataricus [Moracci 1996]
- E432C (kcat/KM for 4-methylumbelliferyl beta-D-glucoside is reduced 200fold, kcat/KM for 4-methylumbelliferyl beta-D-galactoside is reduced 130fold, kcat/KM for 4-methylumbelliferyl beta-D-xyloside is reduced 1.5fold, kcat/KM for 4-methylumbelliferyl beta-D-fucoside is reduced 2900fold, kcat/KM for 4-methylumbelliferyl beta-D-mannoside is ibcreased 1.5fold); Saccharolobus solfataricus [Hancock 2005]
- E432C (kcat/KM is reduced for 4-methylumbelliferyl beta-D-glucopyranoside is reduced 200fold, kcat/KM is reduced for 4-methylumbelliferyl beta-D-galactopyranoside is reduced 130fold, kcat/KM is reduced for 4-methylumbelliferyl beta-D-mannopyranoside is reduced 16fold, kcat/KM is reduced for 4-methylumbelliferyl beta-D-xylopyranoside is reduced 14fold); Saccharolobus solfataricus [Corbett 2001]
- E432C (the kcat/KM for 4-methylumbelliferyl beta-D-glucoside is reduced 200fold, and 4-methylumbelliferyl beta-D-galactoside is reduced 130fold. Although the activities with 4-methylumbelliferyl beta-D-mannoside and 4-methylumbelliferyl beta-D-xyloside are also reduced in the mutant, this is to a much smaller extent. The mutant enzyme shows remarkably broader specificity than wild-type enzyme); Saccharolobus solfataricus [Hancock 2005]
- F222A (the mutant shows 105% activity towards ginsenoside Rd compared to the wild type enzyme); Saccharolobus solfataricus [Shin 2017]
- F359A (the mutant shows 84% activity towards ginsenoside Rd compared to the wild type enzyme); Saccharolobus solfataricus [Shin 2017]
- G217A (the mutant converts ginsenoside Rc to ginsenoside Rd); Saccharolobus solfataricus [Choi 2018]
- G217N (the mutantconverts ginsenoside Rc to ginsenoside Rd); Saccharolobus solfataricus [Choi 2018]
- H342A (the mutant with increased alpha-L-arabinofuranosidase activity converts ginsenoside Rc to ginsenoside C-K (i.e. 20-O-beta-D-glucopyranosyl-20(S)-protopanaxadiol)); Saccharolobus solfataricus [Choi 2018]
- H342E (inactive); Saccharolobus solfataricus [Choi 2018]
- H489A (mutation produces faster enzyme inactivation, kcat/KM for 2-nitrophenyl beta-D-galactopyranoside is 85% of the wild-type value); Saccharolobus solfataricus [Cobucci-Ponzano 2002]
- K219R (the mutant with increased alpha-L-arabinofuranosidase activity converts ginsenoside Rc to ginsenoside C-K (i.e. 20-O-beta-D-glucopyranosyl-20(S)-protopanaxadiol)); Saccharolobus solfataricus [Choi 2018]
- L213A (the mutant shows 110% activity with ginsenoside Rd compared to the wild type enzyme); Saccharolobus solfataricus [Shin 2017]
- L213A (the mutant with increased alpha-L-arabinofuranosidase activity converts ginsenoside Rc to ginsenoside C-K (i.e. 20-O-beta-D-glucopyranosyl-20(S)-protopanaxadiol). The variant enzyme converts ginsenosides Rc and C-Mc into C-K with molar conversions of 97%, which are 1.5 and 2fold higher, respectively, than those of the wild type enzyme); Saccharolobus solfataricus [Choi 2018]
- L213D (the mutant converts ginsenoside Rc to ginsenoside Rd); Saccharolobus solfataricus [Choi 2018]
- L213E (the mutant converts ginsenoside Rc to ginsenoside Rd); Saccharolobus solfataricus [Choi 2018]
- L213G (the mutant converts ginsenoside Rc to ginsenoside Rd); Saccharolobus solfataricus [Choi 2018]
- L213H (the mutant converts ginsenoside Rc to ginsenoside Rd); Saccharolobus solfataricus [Choi 2018]
- L213Q (the mutant with increased alpha-L-arabinofuranosidase activity converts ginsenoside Rc to ginsenoside C-K (i.e. 20-O-beta-D-glucopyranosyl-20(S)-protopanaxadiol)); Saccharolobus solfataricus [Choi 2018]
- L213R (inactive); Saccharolobus solfataricus [Choi 2018]
- L213S (the mutant converts ginsenoside Rc to ginsenoside Rd); Saccharolobus solfataricus [Choi 2018]
- L213W (the mutant with increased alpha-L-arabinofuranosidase activity converts ginsenoside Rc to ginsenoside C-K (i.e. 20-O-beta-D-glucopyranosyl-20(S)-protopanaxadiol)); Saccharolobus solfataricus [Choi 2018]
- M439C (shows almost identical values to wild-type for 4-methylumbelliferyl beta-D-glucopyranoside, 4-methylumbelliferyl beta-D-galactopyranoside or 4-methylumbelliferyl beta-D-mannopyranoside substrates. kcat/KM for 4-methylumbelliferyl beta-D-fucopyranoside is 1.8-fold lower than wild-type value and kcat/KM for 4-methylumbelliferyl beta-D-xylopyranoside is 4.7fold higher than wild-type); Saccharolobus solfataricus [Corbett 2001]
- N97C (mutation causes some changes in the structural and dynamic properties as observed by circular dichroism in far- and near-UV light, as well as by frequency domain fluorometry, with a simultaneous loss of thermostability); Saccharolobus solfataricus [Bismuto 2003]
- R488A (mutation produces faster enzyme inactivation, kcat/KM for 2-nitrophenyl beta-D-galactopyranoside is 90% of the wild-type value); Saccharolobus solfataricus [Cobucci-Ponzano 2002]
- S101C (mutation causes some changes in the structural and dynamic properties as observed by circular dichroism in far- and near-UV light, as well as by frequency domain fluorometry, with a simultaneous loss of thermostability); Saccharolobus solfataricus [Bismuto 2003]
- S220A (the mutant shows 92% activity towards ginsenoside Rd compared to the wild type enzyme); Saccharolobus solfataricus [Shin 2017]
- V209A (the mutant shows 170% activity towards ginsenoside Rd compared to the wild type enzyme); Saccharolobus solfataricus [Shin 2017]
- V209D (inactive); Saccharolobus solfataricus [Shin 2017]
- V209F (inactive); Saccharolobus solfataricus [Shin 2017]
- V209G (the mutant shows 60% activity towards ginsenoside Rd compared to the wild type enzyme); Saccharolobus solfataricus [Shin 2017]
- V209K (inactive); Saccharolobus solfataricus [Shin 2017]
- V209L (the mutant shows 10% activity towards ginsenoside Rd compared to the wild type enzyme); Saccharolobus solfataricus [Shin 2017]
- V209T (the mutant shows 80% activity towards ginsenoside Rd compared to the wild type enzyme); Saccharolobus solfataricus [Shin 2017]
- V209W (inactive); Saccharolobus solfataricus [Shin 2017]
- W361A (the mutant shows 241% activity towards ginsenoside Rd compared to the wild type enzyme); Saccharolobus solfataricus [Shin 2017]
- W361F (the mutant exhibits 4.2fold higher activity, 3.7fold higher catalytic efficiency, and 3.1fold lower binding energy for ginsenoside Rd than the wild type enzyme. The mutant completely converts ginsenoside Rb1 to compound K and shows also 7.4fold higher activity for hesperidin than the wild type enzyme); Saccharolobus solfataricus [Shin 2017]
- W361G (the mutant shows about 290% activity towards ginsenoside Rd compared to the wild type enzyme); Saccharolobus solfataricus [Shin 2017]
- W361L (the mutant shows about 40% activity towards ginsenoside Rd compared to the wild type enzyme); Saccharolobus solfataricus [Shin 2017]
- W361T (the mutant shows about 350% activity towards ginsenoside Rd compared to the wild type enzyme); Saccharolobus solfataricus [Shin 2017]
- W361Y (the mutant shows about 230% activity towards ginsenoside Rd compared to the wild type enzyme); Saccharolobus solfataricus [Shin 2017]
- W433C (kcat/KM for 4-methylumbelliferyl beta-D-glucoside is reduced 140fold, kcat/KM for 4-methylumbelliferyl beta-D-galactoside is reduced 230fold, kcat/KM for 4-methylumbelliferyl beta-D-xyloside is reduced 14fold, kcat/KM for 4-methylumbelliferyl beta-D-fucoside is reduced 138fold, kcat/KM for 4-methylumbelliferyl beta-D-mannoside is reduced 16fold); Saccharolobus solfataricus [Hancock 2005]
- W433C (kcat/KM is reduced for 4-methylumbelliferyl beta-D-glucopyranoside is reduced 140fold, kcat/KM is reduced for 4-methylumbelliferyl beta-D-galactopyranoside is reduced 230fold, kcat/KM is reduced for 4-methylumbelliferyl beta-D-mannopyranoside is reduced 10fold, kcat/KM is reduced for 4-methylumbelliferyl beta-D-xylopyranoside is reduced 12fold); Saccharolobus solfataricus [Corbett 2001]
- W433C (the kcat/KM for 4-methylumbelliferyl beta-D-glucoside is reduced 140fold, and 4-methylumbelliferyl beta-D-galactoside is reduced 230fold. Although the activities with 4-methylumbelliferyl beta-D-mannoside and 4-methylumbelliferyl beta-D-xyloside are also reduced in the mutant, this is to a much smaller extent. The mutant enzyme shows remarkably broader specificity than wild-type enzyme); Saccharolobus solfataricus [Hancock 2005]

Enzyme: EC 3.2.1.B26: Sulfolobus solfataricus beta-glycosidase.

References:
[D'Auria 1996a] D'Auria, S.; Morana, A.; Febbraio, F.; Vaccaro, C.; De Rosa, M.; Nucci, R. Functional and structural properties of the homogeneous beta-glycosidase from the extreme thermoacidophilic archaeon Sulfolobus solfataricus expressed in Saccharomyces cerevisiae (1996), Protein Expr. Purif., 7, 299-308.
[Cobucci-Ponzano 2010] Cobucci-Ponzano, B.; Aurilia, V.; Riccio, G.; Henrissat, B.; Coutinho, P.M.; Strazzulli, A.; Padula, A.; Corsaro, M.M.; Pieretti, G.; Pocsfalvi, G.; Fiume, I.; Cannio, R.; Rossi, M.; Moracci, M. A new archaeal beta-glycosidase from Sulfolobus solfataricus: seeding a novel retaining beta-glycan-specific glycoside hydrolase family along with the human non-lysosomal glucosylceramidase GBA2 (2010), J. Biol. Chem., 285, 20691-20703.
[Haseltine 1999a] Haseltine, C.; Montalvo-Rodriguez, R.; Carl, A.; Bini, E.; Blum, P. Extragenic pleiotropic mutations that repress glycosyl hydrolase expression in the hyperthermophilic archaeon Sulfolobus solfataricus (1999), Genetics, 152, 1353-1361.
[Moracci 1996] Moracci, M.; Capalbo, L.; Ciaramella, M.; Rossi, M. Identification of two glutamic acid residues essential for catalysis in the beta-glycosidase from the thermoacidophilic archaeon Sulfolobus solfataricus (1996), Protein Eng., 9, 1191-1195.
[Cobucci-Ponzano 2002] Cobucci-Ponzano, B.; Moracci, M.; Lauro, B.; Ciaramella, M.; DAvino, R.; Rossi, M. Ionic network at the C-terminus of the beta-glycosidase from the hyperthermophilic archaeon Sulfolobus solfataricus: Functional role in the quaternary structure thermal stabilization (2002), Proteins, 48, 98-106.
[Bismuto 2003] Bismuto, E.; Febbraio, F.; Limongelli, S.; Briante, R.; Nucci, R. Dynamic fluorescence studies of β-glycosidase mutants from Sulfolobus solfataricus: Effects of single mutations on protein thermostability (2003), Proteins, 51, 10-20.
[Moracci 1995] Moracci, M.; Nucci, R.; Febbraio, F.; Vaccaro, C.; Vespa, N.; La Cara, F.; Rossi, M. Expression and extensive characterization of a beta-glycosidase from the extreme thermoacidophilic archaeon Sulfolobus solfataricus in Escherichia coli: authenticity of the recombinant enzyme (1995), Enzyme Microb. Technol., 17, 992-997.
[Pouwels 2000] Pouwels, J.; Moracci, M.; Cobucci-Ponzano, B.; Perugino, G.; van der Oost, J.; Kaper, T.; Lebbink, J.H.; de Vos, W.M.; Ciaramella, M.; Rossi, M. Activity and stability of hyperthermophilic enzymes: a comparative study on two archaeal beta-glycosidases (2000), Extremophiles, 4, 157-164.
[D'Auria 1996b] D'Auria, S.; Pellino, F.; La Cara, F.; Barone, R.; Rossi, M.; Nucci, R. Immobilization on chitosan of a thermophilic beta-glycosidase expressed in Saccharomyces cerevisiae (1996), Appl. Biochem. Biotechnol., 61, 157-166.
[Huneke 1999] Huneke, F.-U.; Nucci, R.; Cowan, D. Effect of water miscible organic solvents on kinetics of a thermostable beta-glycosidase (1999), Biocatal. Biotransform., 17, 251-267.
[Hansson 2002a] Hansson, T.; Adlercreutz, P. Enzymatic synthesis of hexyl glycosides from lactose at low water activity and high temperature using hyperthermostable beta-glycosidases (2002), Biocatal. Biotransform., 20, 167-178.
[Kaper 2002] Kaper, T.; Brouns, S.J.; Geerling, A.C.; De Vos, W.M.; Van der Oost, J. DNA family shuffling of hyperthermostable beta-glycosidases (2002), Biochem. J., 368, 461-470.
[Gloster 2004] Gloster, T.M.; Roberts, S.; Ducros, V.M.; Perugino, G.; Rossi, M.; Hoos, R.; Moracci, M.; Vasella, A.; Davies, G.J. Structural studies of the beta-glycosidase from Sulfolobus solfataricus in complex with covalently and noncovalently bound inhibitors (2004), Biochemistry, 43, 6101-6109.
[Hamon 1996] Hamon, V.; Dallet, S.; Legoy, M.D. The pressure-dependence of two beta-glucosidases with respect to their thermostability (1996), Biochim. Biophys. Acta, 1294, 195-203.
[Noh 2009] Noh, K.H.; Son, J.W.; Kim, H.J., Oh, D.K. Ginsenoside compound K production from ginseng root extract by a thermostable beta-glycosidase from Sulfolobus solfataricus (2009), Biosci. Biotechnol. Biochem., 73, 316-321.
[Hancock 2005] Hancock, S.M.; Corbett, K.; Fordham-Skelton, A.P.; Gatehouse, J.A.; Davis, B.G. Developing promiscuous glycosidases for glycoside synthesis: residues W433 and E432 in Sulfolobus solfataricus beta-glycosidase are important glucoside- and galactoside-specificity determinants (2005), Chembiochem, 6, 866-875.
[Bismuto 2004] Bismuto, E.; Nucci, R.; Febbraio, F.; Tanfani, F.; Gentile, F.; Briante, R.; Scire, A.; Bertoli, E.; Amodeo, P. Effects induced by mono- and divalent cations on protein regions responsible for thermal adaptation in beta-glycosidase from Sulfolobus solfataricus (2004), Eur. Biophys. J., 33, 38-49.
[Corbett 2001] Corbett, K.; Fordham-Skelton, A.P.; Gatehouse, J.A.; Davis, B.G. Tailoring the substrate specificity of the beta-glycosidase from the thermophilic archaeon Sulfolobus solfataricus (2001), FEBS Lett., 509, 355-360.
[Haseltine 1999b] Haseltine, C.; Montalvo-Rodriguez, R.; Bini, E.; Carl, A.; Blum, P. Coordinate transcriptional control in the hyperthermophilic archaeon Sulfolobus solfataricus (1999), J. Bacteriol., 181, 3920-3927.
[Perugino 2003] Perugino, G.; Trincone, A.; Giordano, A.; van der Oost, J.; Kaper, T.; Rossi, M.; Moracci, M. Activity of hyperthermophilic glycosynthases is significantly enhanced at acidic pH (2003), Biochemistry, 42, 8484-8493.
[Shin 2017] Shin, K.C.; Choi, H.Y.; Seo, M.J.; Oh, D.K. Improved conversion of ginsenoside Rb to compound K by semi-rational design of Sulfolobus solfataricus beta-glycosidase (2017), AMB Express, 7, 186 .
[Nguyen 2016] Nguyen, T.T.; Kim, S.B.; Kim, N.M.; Kang, C.; Chung, B.; Park, J.S.; Kim, D. Production of steviol from steviol glucosides using beta-glycosidase from Sulfolobus solfataricus (2016), Enzyme Microb. Technol., 93-94, 157-165 .
[Choi 2018] Choi, J.H.; Shin, K.C.; Oh, D.K. An L213A variant of beta-glycosidase from Sulfolobus solfataricus with increased alpha-L-arabinofuranosidase activity converts ginsenoside Rc to compound K (2018), PLoS ONE, 13, e0191018 .